Relations of Homo sapiens SPMIP9 in Comparative Toxicogenomics Database, through Pathway Commons
Gene-to-gene relations here were derived automatically, often by joining two papers through a shared chemical. They need not mean that one gene acts on the other.

SPMIP9 has its expression controlled by NOG [PMID 27188386].
SPMIP9 is affected by N(alpha)-methyl-L-tryptophan [PMID 31054353]; Resveratrol [PMID 23557933]; benzo[a]pyrene [PMID 27901495, 32234424]; butanal [PMID 26079696]; cisplatin [PMID 27392435]; dorsomorphin [PMID 27188386]; methotrexate [PMID 24449571]; methyl methanesulfonate [PMID 23649840]; valproic acid [PMID 26272509, 27188386, 28001369, 29154799].